2-acyl-sn-glycero-3-phosphocholine
==================================

SwissLipids class SLM:000000724.
Abbreviation: LPC
Synonyms: Lysophosphatidylcholine
Parent class: 2-acylglycero-3-phosphocholine
Formula: C9H19NO7PR
SMILES: C[N+](C)(C)CCOP([O-])(=O)OC[C@@H](CO)OC([*])=O
ChEBI: CHEBI:57875
Lipid structures in the class: 86
PMIDs: 19000777, 21393252, 22605381

H2O + 2-acyl-sn-glycero-3-phosphocholine => 2-acyl-sn-glycero-3-phosphate + choline + H+ (RHEA:41713), catalysed by ENPP2 (Homo sapiens)
1-(9Z-octadecenoyl)-2-acyl-sn-glycero-3-phosphocholine + H2O => (9Z)-octadecenoate + 2-acyl-sn-glycero-3-phosphocholine + H+ (RHEA:41721), catalysed by LYPLA1 (Homo sapiens)
1 1-hexanoyl-2-acyl-sn-glycero-3-phosphocholine + 1 H2O => 1 H+ + 1 hexanoate + 1 2-acyl-sn-glycero-3-phosphocholine (RHEA:53497), catalysed by HRASLS2 (Homo sapiens), RARRES3 (Homo sapiens), PLA2G16 (Homo sapiens)
1 1,2-diacyl-sn-glycero-3-phosphoethanolamine + 1 1,2-diacyl-sn-glycero-3-phosphocholine => 1 H+ + 1 2-acyl-sn-glycero-3-phosphocholine + 1 N-acyl-1,2-diacyl-sn-glycero-3-phosphoethanolamine (RHEA:45189), catalysed by HRASLS5 (Homo sapiens), Hrasls5 (Mus musculus)
Proteins acting on it or on its members in Homo sapiens (Human): ENPP2 (Autotaxin), LYPLA1 (Acyl-protein thioesterase 1), PLAAT2 (Phospholipase A and acyltransferase 2), PLAAT4 (Phospholipase A and acyltransferase 4), PLAAT3 (Phospholipase A and acyltransferase 3), PLAAT5 (Phospholipase A and acyltransferase 5)
Proteins acting on it or on its members in Mus musculus (Mouse): Plaat5 (Phospholipase A and acyltransferase 5)